A KEGG ortholog group

This ortholog is acyl-lipid (8-3)-desaturase.
KEGG ortholog K21735
Symbol: DES5
EC: 1.14.19.30
